salinomycin
Mus musculus, Comparative Toxicogenomics Database, MeSH C010327

Interactions in context:
- salinomycin inhibits the reaction [[Hypoxanthine co-treated with potassium oxonate] results in increased expression of ACTA2 mRNA] (PMID 39222901)
- salinomycin inhibits the reaction [[Hypoxanthine co-treated with potassium oxonate] results in increased expression of ACTA2 protein] (PMID 39222901)
- salinomycin inhibits the reaction [[Hypoxanthine co-treated with potassium oxonate] results in increased expression of FN1 mRNA] (PMID 39222901)
- salinomycin inhibits the reaction [Uric Acid results in increased expression of FN1 mRNA] (PMID 39222901)
- salinomycin inhibits the reaction [[Hypoxanthine co-treated with potassium oxonate] results in increased expression of HAVCR1 mRNA] (PMID 39222901)
- salinomycin inhibits the reaction [[Hypoxanthine co-treated with potassium oxonate] results in decreased expression of HMOX1 protein] (PMID 39222901)
- salinomycin inhibits the reaction [[Hypoxanthine co-treated with potassium oxonate] results in increased expression of IL1B mRNA] (PMID 39222901)
- salinomycin inhibits the reaction [[Hypoxanthine co-treated with potassium oxonate] results in increased expression of IL1B protein] (PMID 39222901)
- salinomycin inhibits the reaction [Uric Acid results in increased expression of IL1B mRNA] (PMID 39222901)
- salinomycin inhibits the reaction [Uric Acid results in increased expression of IL1B protein] (PMID 39222901)
- salinomycin inhibits the reaction [[Hypoxanthine co-treated with potassium oxonate] results in increased expression of IL6 mRNA] (PMID 39222901)
- salinomycin inhibits the reaction [Uric Acid results in increased expression of IL6 mRNA] (PMID 39222901)
- salinomycin inhibits the reaction [[Hypoxanthine co-treated with potassium oxonate] results in increased expression of KEAP1 mRNA] (PMID 39222901)
- salinomycin inhibits the reaction [Uric Acid results in increased expression of KEAP1 mRNA] (PMID 39222901)
- salinomycin inhibits the reaction [[Hypoxanthine co-treated with potassium oxonate] results in decreased expression of KL mRNA] (PMID 39222901)
- salinomycin inhibits the reaction [[Hypoxanthine co-treated with potassium oxonate] results in increased expression of LCN2 mRNA] (PMID 39222901)
- salinomycin inhibits the reaction [[Hypoxanthine co-treated with potassium oxonate] results in decreased expression of NFE2L2 mRNA] (PMID 39222901)
- salinomycin inhibits the reaction [[Hypoxanthine co-treated with potassium oxonate] results in decreased expression of NFE2L2 protein] (PMID 39222901)
- salinomycin inhibits the reaction [[Hypoxanthine co-treated with potassium oxonate] results in decreased phosphorylation of NFE2L2 protein] (PMID 39222901)
- salinomycin inhibits the reaction [Uric Acid results in decreased expression of and results in decreased phosphorylation of NFE2L2 protein] (PMID 39222901)
- salinomycin results in increased phosphorylation of and affects the localization of NFE2L2 protein (PMID 39222901)
- salinomycin inhibits the reaction [[Hypoxanthine co-treated with potassium oxonate] results in increased expression of NLRP3 protein] (PMID 39222901)
- salinomycin inhibits the reaction [[Hypoxanthine co-treated with potassium oxonate] results in decreased expression of NQO1 protein] (PMID 39222901)
- salinomycin inhibits the reaction [[Hypoxanthine co-treated with potassium oxonate] results in increased phosphorylation of RELA protein] (PMID 39222901)
- salinomycin inhibits the reaction [[Hypoxanthine co-treated with potassium oxonate] results in increased expression of SLC22A12 protein] (PMID 39222901)
- salinomycin inhibits the reaction [[Hypoxanthine co-treated with potassium oxonate] results in increased expression of TGFB1 mRNA] (PMID 39222901)
- salinomycin inhibits the reaction [[Hypoxanthine co-treated with potassium oxonate] results in increased expression of TNF mRNA] (PMID 39222901)
- salinomycin inhibits the reaction [[Hypoxanthine co-treated with potassium oxonate] results in increased expression of TNF protein] (PMID 39222901)
- salinomycin inhibits the reaction [Uric Acid results in increased expression of TNF mRNA] (PMID 39222901)
- salinomycin inhibits the reaction [Uric Acid results in increased expression of TNF protein] (PMID 39222901)

Effects on cell and tissue processes:
- [2-(1,3-benzodioxol-5-yl)-N-(5-methyl-4-(1-(2-methylbenzoyl)-2,3-dihydroindol-5-yl)-1,3-thiazol-2-yl)acetamide co-treated with salinomycin co-treated with Uric Acid] results in decreased cellular metabolic process, in Kidney Tubules, Epithelial Cells (PMID 39222901)
- salinomycin inhibits the reaction [Uric Acid results in decreased cellular metabolic process], in Kidney Tubules, Epithelial Cells (PMID 39222901)
- salinomycin inhibits the reaction [[Hypoxanthine co-treated with potassium oxonate] results in increased collagen fibril organization], in Kidney (PMID 39222901)
- salinomycin inhibits the reaction [[[Hypoxanthine co-treated with potassium oxonate] affects creatinine metabolic process] which results in increased abundance of Creatinine], in Serum (PMID 39222901)
- salinomycin inhibits the reaction [[[Hypoxanthine co-treated with potassium oxonate] affects glutathione metabolic process] which results in decreased abundance of Glutathione], in Serum (PMID 39222901)
- salinomycin inhibits the reaction [[[Hypoxanthine co-treated with potassium oxonate] affects glutathione metabolic process] which results in decreased abundance of Glutathione], in Kidney (PMID 39222901)
- salinomycin inhibits the reaction [[Uric Acid affects glutathione metabolic process] which results in decreased abundance of Glutathione], in Kidney Tubules, Epithelial Cells (PMID 39222901)
- salinomycin inhibits the reaction [[[Hypoxanthine co-treated with potassium oxonate] results in increased lipid oxidation] which results in increased abundance of Malondialdehyde], in Serum (PMID 39222901)
- salinomycin inhibits the reaction [[[Hypoxanthine co-treated with potassium oxonate] results in increased lipid oxidation] which results in increased abundance of Malondialdehyde], in Kidney (PMID 39222901)
- salinomycin inhibits the reaction [[Uric Acid results in increased lipid oxidation] which results in increased abundance of Malondialdehyde], in Kidney Tubules, Epithelial Cells (PMID 39222901)
- salinomycin inhibits the reaction [IFNG protein results in increased negative regulation of cell population proliferation], in T-Lymphocytes (PMID 32822738)
- salinomycin affects protein import into nucleus, in Kidney Tubules, Epithelial Cells (PMID 39222901)
- [salinomycin affects protein import into nucleus] which results in increased import of NFE2L2 protein, in Kidney Tubules, Epithelial Cells (PMID 39222901)
- salinomycin promotes the reaction [[[[Hypoxanthine co-treated with potassium oxonate] affects urate metabolic process] which results in increased abundance of Uric Acid] which results in increased renal urate salt excretion], in Urine (PMID 39222901)
- salinomycin inhibits the reaction [[[Hypoxanthine co-treated with potassium oxonate] results in increased short-chain fatty acid metabolic process] which results in decreased abundance of Acetic Acid], in Feces (PMID 39222901)
- salinomycin inhibits the reaction [[[Hypoxanthine co-treated with potassium oxonate] results in increased short-chain fatty acid metabolic process] which results in decreased abundance of Butyric Acid], in Feces (PMID 39222901)
- salinomycin inhibits the reaction [[[Hypoxanthine co-treated with potassium oxonate] results in increased short-chain fatty acid metabolic process] which results in decreased abundance of isobutyric acid], in Feces (PMID 39222901)
- salinomycin inhibits the reaction [[[Hypoxanthine co-treated with potassium oxonate] results in increased short-chain fatty acid metabolic process] which results in decreased abundance of isovaleric acid], in Feces (PMID 39222901)
- salinomycin inhibits the reaction [[[Hypoxanthine co-treated with potassium oxonate] results in increased short-chain fatty acid metabolic process] which results in decreased abundance of n-pentanoic acid], in Feces (PMID 39222901)
- salinomycin inhibits the reaction [[[Hypoxanthine co-treated with potassium oxonate] results in increased short-chain fatty acid metabolic process] which results in decreased abundance of propionic acid], in Feces (PMID 39222901)
- salinomycin inhibits the reaction [[[Hypoxanthine co-treated with potassium oxonate] affects urate metabolic process] which results in increased abundance of Uric Acid], in Serum (PMID 39222901)
- salinomycin promotes the reaction [[[Hypoxanthine co-treated with potassium oxonate] affects urate metabolic process] which results in increased abundance of Uric Acid], in Urine (PMID 39222901)
- salinomycin inhibits the reaction [[Hypoxanthine co-treated with potassium oxonate] results in increased xanthine dehydrogenase activity], in Urine (PMID 39222901)
